GLD-4-Mediated Translational Activation Regulates the Size of the Proliferative Germ Cell Pool in the Adult C. elegans Germ Line
GLD-4-Mediated Translational Activation Regulates the Size of the Proliferative Germ Cell Pool in the Adult C. elegans Germ Line. Sophia Millonigg, et al. PLoS Genet. 2014 Sep;10(9):e1004647. PMC4177745, F9

(A) Expanded genetic circuitry of primarily translation regulators that fine-tunes the balance between proliferation and differentiation. A light grey box highlights pathway members that regulate differentiation onset. A dark grey box highlights redundant activities that promote GLD-1 expression, primarily when cells commit into meiotic progression (dashed line). See text for details. Note, this simplified circuitry focuses on the RNA regulatory network downstream of GLP-1/Notch and does neither include other known downstream RNA targets nor potential upstream protein regulators. (B) Diagram of translational control examples in proliferative germ cells. Next to glp-1 mRNA, GLD-4 may also translationally activate additional mRNAs, encoding proliferation-promoting genes. Additional FBF-regulated mRNAs are known that promote the meiotic program. See text for details. (C) Diagram of translational control examples in differentiating germ cells. Additional GLD-regulated mRNAs are known that promote the proliferative fate. See text for details.

Automatic matches of the figure's words to Caenorhabditis elegans gene names (unchecked): gld-1, gid-1, nos-3, glp-1, gip-1, gld-3, gld-2, gid-2, gld-4, gls-1
Automatic matches of the figure's words to Homo sapiens gene names (unchecked): NOS3, GID4, STAR
Automatic matches of the figure's words to Mus musculus gene names (unchecked): Gid4, Igis1, Star
